MNXR132180: reaction in the MetaNetX namespace

Reaction: Enzyme-ligand complex = Glycine oxidase + (methylsulfanyl)acetate
Not balanced or not checked.
Compounds:
- Enzyme-ligand complex (MNXM162296; sabiorkM:29030)
- Glycine oxidase (MNXM162839; sabiorkM:29062)
- (methylsulfanyl)acetate (MNXM4195; chebi:18071), C3H5O2S, charge -1, SMILES CSCC(=O)[O-]

The same reaction in each source database:
- SABIO-RK 13621: Glycine oxidase + Methylthioacetate = Enzyme-ligand complex
